Receptor tyrosine kinases (RTKs), epidermal growth factor receptor (EGFR), and its variant EGFRvIII activate the PI3K/AKT signaling pathway, subsequently influencing mTOR activity
Importance of Autophagy Regulation in Glioblastoma with Temozolomide Resistance. Young Keun Hwang, et al. Cells. 2024 Aug;13(16). PMC11353125, F1

Receptor tyrosine kinases (RTKs), epidermal growth factor receptor (EGFR), and its variant EGFRvIII activate the PI3K/AKT signaling pathway, subsequently influencing mTOR activity. Activation of RTKs, EGFR, and EGFRvIII leads to the phosphorylation and activation of PI3K, which converts PIP2 to PIP3 [18]. This conversion recruits and activates AKT, which in turn phosphorylates and activates mTOR. Activated mTOR functions as a major inhibitor of autophagy by phosphorylating and inhibiting key autophagy-initiating proteins, such as ULK1/2 [52]. This inhibition prevents the formation of autophagosomes and, subsequently, blocks the autophagic process, allowing for the accumulation of damaged proteins and organelles within the cell. mTOR pathway: Inhibition of autophagy occurs through the mTOR pathway, which is activated by abundant nutrients. Under conditions of nutrient deficiency, energy deficiency, and oxidative stress, mTOR is inhibited, leading to the induction of autophagy

Automatic matches of the figure's words to Homo sapiens gene names (unchecked): EGFR, PTEN, RICTOR, PDK1, PDK2, ULK1
